A KEGG ortholog group

## Pathways
Neuroactive ligand-receptor interaction (map04080)
Neuroactive ligand signaling (map04082)

## Diseases
Hyperekplexia (H00769)

## Functional classification
KEGG Orthology (KO) > Brite Hierarchies > Protein families: genetic information processing > Membrane trafficking
KEGG Orthology (KO) > Brite Hierarchies > Protein families: signaling and cellular processes > Ion channels
Membrane trafficking > Exocytosis > Calcium ion-dependent exocytosis > Acrosomal exocytosis proteins
Ion channels > Ligand-gated channels > Glycine

This ortholog is glycine receptor alpha-1.
KEGG ortholog K05193
Symbol: GLRA1

## Genes in model organisms
Homo sapiens (human): GLRA1
Mus musculus (house mouse): Glra1
Rattus norvegicus (rat): Glra1
Danio rerio (zebrafish): glra1

## Cross-references
GO: 0016934 0022824
TC: 1.A.9.3

## References
Grenningloh G et al. Alpha subunit variants of the human glycine receptor: primary structures, functional expression and chromosomal localization of the corresponding genes. EMBO J 9:771-6 (1990) PMID:2155780
